# Right ventricle
Organism: Homo sapiens
Source: UniProt tissue, tissue

Members (3):
- COL21A1, SH3RF2, SLC39A14